A drug

Properties
- Formula: C8H11NO3
- Exact mass: 169.0739
- Mol weight: 169.18

Efficacy
- Antihypotensive, Vasoconstrictor, Adrenergic receptor agonist

Targets
- ADRA1
- ADRA2
- ADRB

Pathways of the targets
- Calcium signaling pathway (hsa04020)
- Neuroactive ligand-receptor interaction (hsa04080)
- Adrenergic signaling in cardiomyocytes (hsa04261)
- Vascular smooth muscle contraction (hsa04270)

Metabolism
- Enzyme: COMT, MAO

Class
- Cardiovascular agent
- DG01703  Cardiotonic
- DG01699  Catecholamine cardiotonic
- DG01456  Adrenergic receptor agonist
- DG01951  Catecholamine adrenergic receptor agonist
- Metabolizing enzyme substrate
- DG01592  COMT substrate
- DG02917  MAO substrate

Name of this drug: Noradrenaline (JP19)
KEGG drug D00076
Also called: Norepinephrine (INN)

Classification
- Anatomical Therapeutic Chemical (ATC) classification > C CARDIOVASCULAR SYSTEM > C01 CARDIAC THERAPY > C01C CARDIAC STIMULANTS EXCL. CARDIAC GLYCOSIDES > C01CA Adrenergic and dopaminergic agents > C01CA03 Norepinephrine
- Therapeutic category of drugs in Japan > 2  Agents affecting individual organs > 24  Hormones > 245  Adrenal hormone preparations > 2451  Epinephrines
- Drug groups > Cardiovascular agent > DG01703  Cardiotonic > DG01699  Catecholamine cardiotonic > DG00212  Norepinephrine
- Drug groups > Cardiovascular agent > DG01456  Adrenergic receptor agonist > DG00212  Norepinephrine
- Drug groups > Cardiovascular agent > DG01951  Catecholamine adrenergic receptor agonist > DG00212  Norepinephrine
- Drug groups > Metabolizing enzyme substrate > DG01592  COMT substrate > DG00212  Norepinephrine
- Drug groups > Metabolizing enzyme substrate > DG02917  MAO substrate > DG00212  Norepinephrine
- Target-based classification of drugs > G Protein-coupled receptors > Rhodopsin family > Adrenaline > ADRA1
- Target-based classification of drugs > G Protein-coupled receptors > Rhodopsin family > Adrenaline > ADRA2
- Target-based classification of drugs > G Protein-coupled receptors > Rhodopsin family > Adrenaline > ADRB
- Drugs listed in the Japanese Pharmacopoeia > Chemicals
- Drug metabolizing enzymes and transporters [br08309.html] > Drug metabolizing enzymes

Comment
- Catecholamine derivative
- Same as: C00547
- Therapeutic category: 2451
- ATC code: C01CA03
- Chemical structure group: DG00212
- Product (DG00212): D00076<JP> D05206<US>

Cross-references
- CAS: 51-41-2
- PubChem: 7847144
- ChEBI: 18357
- PDB-CCD: E5E[PDBj] LNR[PDBj]
- LigandBox: D00076
- J-GLOBAL: J9.223A
